Pathway figure: Subcellular trafficking and residences of PCs in a virus-infected cell
Paper: Characterization of Proprotein Convertases and Their Involvement in Virus Propagation. Wolfgang Garten. Activation of Viruses by Host Proteases. 2018 Feb 16 :205-248. PMC7122180, F4

Caption: Subcellular trafficking and residences of PCs in a virus-infected cell. The scheme shows the initial infection steps of an enveloped virus with glycoprotein spikes (blue) and the biosynthetic pathway of virus spikes from the endoplasmic reticulum (ER) to the plasma membrane where assembly and release of the virus take place. PCs relevant for virus maturation (magenta) are shown on the exocytic pathway from ER via the Golgi apparatus, the trans-Golgi network (TGN), and the secretory vesicles (SV) to the plasma membrane. PCs recycle via endosomes to their residences: furin and PC5B and PACE4 accumulate in the TGN. PC7 is enriched and enzymatically active in sialyltransferase-deficient vesicles (SDV) and in minor quantities directly exported to the plasma membrane circumventing the Golgi/TGN complex. SKI-1/S1P is mainly active in the cis-Golgi region. The furin ectodomain is cut off by an unknown protease, and SKI1/S1P is probably released by autocatalysis. Soluble enzymatically active furin (sfurin) and soluble sSKI-1 are released into the extracellular matrix; PACE4, PCSK9, and PC5A interact with tissue inhibitors of metalloproteases (TIMPs) and form tertiary complexes with heparan sulfate proteoglycans (HSPGs) ready for cleavage of extracellular substrates. PC1/3, PC2, PC5A, and PCSK9 (black) are most probably irrelevant for processing of viral proteins
